iWFL_1372: Membrane Lipid Metabolism
Organism: Escherichia coli W
52 reactions and 15 genes.

- Butanoyl-CoA + Flavin adenine dinucleotide oxidized <=> Crotonoyl-CoA + Flavin adenine dinucleotide reduced in the cytosol. Acyl-CoA dehydrogenase (butanoyl-CoA) (EC 1.3.99.3, 1.3.8.1, 1.3.99.-, 1.3.3.6, 1.3.8.7), encoded by fadE [ECW_m0241].
- (S)-3-Hydroxybutanoyl-CoA <=> Crotonoyl-CoA + H2O in the cytosol. 3-hydroxyacyl-CoA dehydratase (3-hydroxybutanoyl-CoA) (EC 4.2.1.150, 4.2.1.17, 4.2.1.55), encoded by fadB [ECW_m4146] or fadJ [ECW_m2529].
- Flavin adenine dinucleotide oxidized + Hexanoyl-CoA (n-C6:0CoA) <=> Flavin adenine dinucleotide reduced + Trans-Hex-2-enoyl-CoA in the cytosol. Acyl-CoA dehydrogenase (hexanoyl-CoA) (EC 1.3.99.3), encoded by fadE [ECW_m0241].
- (S)-3-Hydroxyhexanoyl-CoA <=> H2O + Trans-Hex-2-enoyl-CoA in the cytosol. 3-hydroxyacyl-CoA dehydratase (3-hydroxyhexanoyl-CoA) (EC 4.2.1.17, 4.2.1.74), encoded by fadB [ECW_m4146] or fadJ [ECW_m2529].
- Flavin adenine dinucleotide oxidized + Octanoyl-CoA (n-C8:0CoA) <=> Flavin adenine dinucleotide reduced + Trans-Oct-2-enoyl-CoA in the cytosol. Acyl-CoA dehydrogenase (octanoyl-CoA) (EC 1.3.99.3, 1.3.99.-, 1.3.3.6, 1.3.8.8, 1.3.8.7), encoded by fadE [ECW_m0241].
- (S)-3-Hydroxyoctanoyl-CoA <=> H2O + Trans-Oct-2-enoyl-CoA in the cytosol. 3-hydroxyacyl-CoA dehydratase (3-hydroxyoctanoyl-CoA) (EC 4.2.1.17, 4.2.1.74), encoded by fadB [ECW_m4146] or fadJ [ECW_m2529].
- Decanoyl-CoA (n-C10:0CoA) + Flavin adenine dinucleotide oxidized <=> Trans-Dec-2-enoyl-CoA + Flavin adenine dinucleotide reduced in the cytosol. Acyl-CoA dehydrogenase (decanoyl-CoA) (EC 1.3.99.3), encoded by fadE [ECW_m0241].
- (S)-3-Hydroxydecanoyl-CoA <=> Trans-Dec-2-enoyl-CoA + H2O in the cytosol. 3-hydroxyacyl-CoA dehydratase (3-hydroxydecanoyl-CoA) (EC 4.2.1.17, 4.2.1.74), encoded by fadB [ECW_m4146] or fadJ [ECW_m2529].
- Dodecanoyl-CoA (n-C12:0CoA) + Flavin adenine dinucleotide oxidized <=> Trans-Dodec-2-enoyl-CoA + Flavin adenine dinucleotide reduced in the cytosol. Acyl-CoA dehydrogenase (dodecanoyl-CoA) (EC 1.3.99.3, 1.3.99.-, 1.3.3.6, 1.3.8.8, 1.3.8.7), encoded by fadE [ECW_m0241].
- (S)-3-Hydroxydodecanoyl-CoA <=> Trans-Dodec-2-enoyl-CoA + H2O in the cytosol. 3-hydroxyacyl-CoA dehydratase (3-hydroxydodecanoyl-CoA) (EC 4.2.1.17, 4.2.1.74), encoded by fadB [ECW_m4146] or fadJ [ECW_m2529].
- Flavin adenine dinucleotide oxidized + Tetradecanoyl-CoA (n-C14:0CoA) <=> Flavin adenine dinucleotide reduced + Trans-Tetradec-2-enoyl-CoA in the cytosol. Acyl-CoA dehydrogenase (tetradecanoyl-CoA) (EC 1.3.99.3, 1.3.8.9, 1.3.99.-, 1.3.3.6, 1.3.8.8, 1.3.8.7), encoded by fadE [ECW_m0241].
- Tetradecenoyl-CoA (n-C14:1CoA) <=> Trans-Tetradec-2-enoyl-CoA in the cytosol. 3-cis-2-trans-enoyl-CoA isomerase (EC 5.3.3.8), encoded by fadB [ECW_m4146].
- (S)-3-Hydroxytetradecanoyl-CoA <=> H2O + Trans-Tetradec-2-enoyl-CoA in the cytosol. 3-hydroxyacyl-CoA dehydratase (3-hydroxytetradecanoyl-CoA) (EC 4.2.1.17, 4.2.1.74), encoded by fadB [ECW_m4146] or fadJ [ECW_m2529].
- Flavin adenine dinucleotide oxidized + Stearoyl-CoA (n-C18:0CoA) <=> Flavin adenine dinucleotide reduced + Trans-Octadec-2-enoyl-CoA in the cytosol. Acyl-CoA dehydrogenase (octadecanoyl-CoA), encoded by fadE [ECW_m0241].
- Octadecenoyl-CoA (n-C18:1CoA) <=> Trans-Octadec-2-enoyl-CoA in the cytosol. 3-cis-2-trans-enoyl-CoA isomerase (EC 5.3.3.8), encoded by fadB [ECW_m4146].
- (S)-3-Hydroxyoctadecanoyl-CoA <=> H2O + Trans-Octadec-2-enoyl-CoA in the cytosol. 3-hydroxyacyl-CoA dehydratase (3-hydroxyoctadecanoyl-CoA) (EC 4.2.1.134, 4.2.1.17), encoded by fadB [ECW_m4146] or fadJ [ECW_m2529].
- Hexadecenoyl-CoA (n-C16:1CoA) <=> Trans-Hexadec-2-enoyl-CoA in the cytosol. 3-cis-2-trans-enoyl-CoA isomerase (EC 5.3.3.8), encoded by fadB [ECW_m4146].
- Flavin adenine dinucleotide oxidized + Palmitoyl-CoA (n-C16:0CoA) <=> Flavin adenine dinucleotide reduced + Trans-Hexadec-2-enoyl-CoA in the cytosol. Acyl-CoA dehydrogenase (hexadecanoyl-CoA) (EC 1.3.99.3, 1.3.8.9, 1.3.99.-, 1.3.3.6, 1.3.8.8, 1.3.8.7), encoded by fadE [ECW_m0241].
- (S)-3-Hydroxyhexadecanoyl-CoA <=> H2O + Trans-Hexadec-2-enoyl-CoA in the cytosol. 3-hydroxyacyl-CoA dehydratase (3-hydroxyhexadecanoyl-CoA) (EC 4.2.1.17, 4.2.1.74), encoded by fadB [ECW_m4146] or fadJ [ECW_m2529].
- Octadecenoyl-CoA (n-C18:1CoA) => Trans-Octadec-2-enoyl-CoA in the cytosol. 3-cis-2-trans-enoyl-CoA isomerase (EC 5.3.3.8), encoded by tar [ECW_m2062].
- Hexadecenoyl-CoA (n-C16:1CoA) => Trans-Hexadec-2-enoyl-CoA in the cytosol. 3-cis-2-trans-enoyl-CoA isomerase (EC 5.3.3.8), encoded by tar [ECW_m2062].
- Tetradecenoyl-CoA (n-C14:1CoA) => Trans-Tetradec-2-enoyl-CoA in the cytosol. 3-cis-2-trans-enoyl-CoA isomerase (EC 5.3.3.8), encoded by tar [ECW_m2062].
- 2 Acetyl-CoA <=> Acetoacetyl-CoA + Coenzyme A in the cytosol. Acetyl-CoA C-acetyltransferase (EC 2.3.1.9), encoded by fadI [ECW_m2530] or fadA [ECW_m4145].
- Acetoacetyl-CoA + H+ + Nicotinamide adenine dinucleotide - reduced <=> (S)-3-Hydroxybutanoyl-CoA + Nicotinamide adenine dinucleotide in the cytosol. 3-hydroxyacyl-CoA dehydrogenase (acetoacetyl-CoA) (EC 1.1.1.35), encoded by fadB [ECW_m4146] or fadJ [ECW_m2529].
- (S)-3-Hydroxybutanoyl-CoA + Nicotinamide adenine dinucleotide => Acetoacetyl-CoA + H+ + Nicotinamide adenine dinucleotide - reduced in the cytosol. 3-hydroxyacyl-CoA dehydrogenase (acetoacetyl-CoA) (EC 1.1.1.35), encoded by tar [ECW_m2062] or fadJ [ECW_m2529].
- Acetyl-CoA + Butanoyl-CoA <=> 3-Oxohexanoyl-CoA + Coenzyme A in the cytosol. Acetyl-CoA C-acyltransferase (butanoyl-CoA) (r) (EC 2.3.1.9, 2.3.1.16), encoded by fadI [ECW_m2530] or fadA [ECW_m4145].
- 3-Oxohexanoyl-CoA + H+ + Nicotinamide adenine dinucleotide - reduced <=> (S)-3-Hydroxyhexanoyl-CoA + Nicotinamide adenine dinucleotide in the cytosol. 3-hydroxyacyl-CoA dehydrogenase (3-oxohexanoyl-CoA) (EC 1.1.1.35, 1.1.1.211), encoded by fadB [ECW_m4146] or fadJ [ECW_m2529].
- (S)-3-Hydroxyhexanoyl-CoA + Nicotinamide adenine dinucleotide => 3-Oxohexanoyl-CoA + H+ + Nicotinamide adenine dinucleotide - reduced in the cytosol. 3-hydroxyacyl-CoA dehydrogenase (3-oxohexanoyl-CoA) (EC 1.1.1.35, 1.1.1.211), encoded by tar [ECW_m2062] or fadJ [ECW_m2529].
- Acetyl-CoA + Hexanoyl-CoA (n-C6:0CoA) <=> 3-Oxooctanoyl-CoA + Coenzyme A in the cytosol. Acetyl-CoA C-acyltransferase (hexanoyl-CoA) (r) (EC 2.3.1.9), encoded by fadI [ECW_m2530] or fadA [ECW_m4145].
- 3-Oxooctanoyl-CoA + H+ + Nicotinamide adenine dinucleotide - reduced <=> (S)-3-Hydroxyoctanoyl-CoA + Nicotinamide adenine dinucleotide in the cytosol. 3-hydroxyacyl-CoA dehydrogenase (3-oxooctanoyl-CoA) (EC 1.1.1.35, 1.1.1.211), encoded by fadB [ECW_m4146] or fadJ [ECW_m2529].
- (S)-3-Hydroxyoctanoyl-CoA + Nicotinamide adenine dinucleotide => 3-Oxooctanoyl-CoA + H+ + Nicotinamide adenine dinucleotide - reduced in the cytosol. 3-hydroxyacyl-CoA dehydrogenase (3-oxooctanoyl-CoA) (EC 1.1.1.35, 1.1.1.211), encoded by fadJ [ECW_m2529] or tar [ECW_m2062].
- Acetyl-CoA + Octanoyl-CoA (n-C8:0CoA) <=> 3-Oxodecanoyl-CoA + Coenzyme A in the cytosol. Acetyl-CoA C-acyltransferase (octanoyl-CoA) (r) (EC 2.3.1.9, 2.3.1.16), encoded by fadI [ECW_m2530] or fadA [ECW_m4145].
- 3-Oxodecanoyl-CoA + H+ + Nicotinamide adenine dinucleotide - reduced <=> (S)-3-Hydroxydecanoyl-CoA + Nicotinamide adenine dinucleotide in the cytosol. 3-hydroxyacyl-CoA dehydrogenase (3-oxodecanoyl-CoA) (EC 1.1.1.35, 1.1.1.211), encoded by fadB [ECW_m4146] or fadJ [ECW_m2529].
- (S)-3-Hydroxydecanoyl-CoA + Nicotinamide adenine dinucleotide => 3-Oxodecanoyl-CoA + H+ + Nicotinamide adenine dinucleotide - reduced in the cytosol. 3-hydroxyacyl-CoA dehydrogenase (3-oxodecanoyl-CoA) (EC 1.1.1.35, 1.1.1.211), encoded by tar [ECW_m2062] or fadJ [ECW_m2529].
- Acetyl-CoA + Decanoyl-CoA (n-C10:0CoA) <=> 3-Oxododecanoyl-CoA + Coenzyme A in the cytosol. Acetyl-CoA C-acyltransferase (decanoyl-CoA) (r) (EC 2.3.1.9), encoded by fadI [ECW_m2530] or fadA [ECW_m4145].
- 3-Oxododecanoyl-CoA + H+ + Nicotinamide adenine dinucleotide - reduced <=> (S)-3-Hydroxydodecanoyl-CoA + Nicotinamide adenine dinucleotide in the cytosol. 3-hydroxyacyl-CoA dehydrogenase (3-oxododecanoyl-CoA) (EC 1.1.1.35, 1.1.1.211), encoded by fadB [ECW_m4146] or fadJ [ECW_m2529].
- (S)-3-Hydroxydodecanoyl-CoA + Nicotinamide adenine dinucleotide => 3-Oxododecanoyl-CoA + H+ + Nicotinamide adenine dinucleotide - reduced in the cytosol. 3-hydroxyacyl-CoA dehydrogenase (3-oxododecanoyl-CoA) (EC 1.1.1.35, 1.1.1.211), encoded by tar [ECW_m2062] or fadJ [ECW_m2529].
- Acetyl-CoA + Dodecanoyl-CoA (n-C12:0CoA) <=> 3-Oxotetradecanoyl-CoA + Coenzyme A in the cytosol. Acetyl-CoA C-acyltransferase (dodecanoyl-CoA) (r) (EC 2.3.1.9, 2.3.1.16), encoded by fadI [ECW_m2530] or fadA [ECW_m4145].
- 3-Oxotetradecanoyl-CoA + H+ + Nicotinamide adenine dinucleotide - reduced <=> (S)-3-Hydroxytetradecanoyl-CoA + Nicotinamide adenine dinucleotide in the cytosol. 3-hydroxyacyl-CoA dehydrogenase (3-oxotetradecanoyl-CoA) (EC 1.1.1.35, 1.1.1.211), encoded by fadB [ECW_m4146] or fadJ [ECW_m2529].
- (S)-3-Hydroxytetradecanoyl-CoA + Nicotinamide adenine dinucleotide => 3-Oxotetradecanoyl-CoA + H+ + Nicotinamide adenine dinucleotide - reduced in the cytosol. 3-hydroxyacyl-CoA dehydrogenase (3-oxotetradecanoyl-CoA) (EC 1.1.1.35, 1.1.1.211), encoded by tar [ECW_m2062] or fadJ [ECW_m2529].
- Acetyl-CoA + Tetradecanoyl-CoA (n-C14:0CoA) <=> 3-Oxohexadecanoyl-CoA + Coenzyme A in the cytosol. Acetyl-CoA C-acyltransferase (tetradecanoyl-CoA) (r) (EC 2.3.1.9, 2.3.1.16, 2.3.1.155), encoded by fadI [ECW_m2530] or fadA [ECW_m4145].
- 3-Oxohexadecanoyl-CoA + H+ + Nicotinamide adenine dinucleotide - reduced <=> (S)-3-Hydroxyhexadecanoyl-CoA + Nicotinamide adenine dinucleotide in the cytosol. 3-hydroxyacyl-CoA dehydrogenase (3-oxohexadecanoyl-CoA) (EC 1.1.1.35, 1.1.1.211), encoded by fadB [ECW_m4146] or fadJ [ECW_m2529].
- (S)-3-Hydroxyhexadecanoyl-CoA + Nicotinamide adenine dinucleotide => 3-Oxohexadecanoyl-CoA + H+ + Nicotinamide adenine dinucleotide - reduced in the cytosol. 3-hydroxyacyl-CoA dehydrogenase (3-oxohexadecanoyl-CoA) (EC 1.1.1.35, 1.1.1.211), encoded by tar [ECW_m2062] or fadJ [ECW_m2529].
- 3-Oxooctadecanoyl-CoA + Coenzyme A <=> Acetyl-CoA + Palmitoyl-CoA (n-C16:0CoA) in the cytosol. Acetyl-CoA acyltransferase (hexadecanoyl-CoA), (r), encoded by fadI [ECW_m2530] or fadA [ECW_m4145].
- Acetyl-CoA + ATP + Bicarbonate => ADP + H+ + Malonyl CoA + Phosphate in the cytosol. Acetyl-CoA carboxylase (EC 6.4.1.2), encoded by accA [ECW_m0181] and accD [ECW_m2505] and accB [ECW_m3521] and accC [ECW_m3522].
- Acyl carrier protein + Malonyl CoA <=> Coenzyme A + Malonyl-[acyl-carrier protein] in the cytosol. Malonyl-CoA-ACP transacylase (EC 2.3.1.85, 2.3.1.86, 2.3.1.0, 2.3.1.39, 2.3.1.-), encoded by acpP [ECW_m1202] and fabD [ECW_m1200].
- Acetyl-ACP + H+ + Malonyl-[acyl-carrier protein] => Acyl carrier protein + Acetoacetyl-ACP + CO2 in the cytosol. Beta-ketoacyl-ACP synthase (EC 2.3.1.180, 2.3.1.85, 2.3.1.86, 2.3.1.179, 2.3.1.-, 2.3.1.41), encoded by fabB [ECW_m2512] or fabF [ECW_m1203].
- Acyl carrier protein + Acetyl-CoA <=> Acetyl-ACP + Coenzyme A in the cytosol. Acetyl-CoA ACP transacylase (EC 2.3.1.180, 2.3.1.85, 2.3.1.86, 2.3.1.179, 2.3.1.-, 2.3.1.38, 2.3.1.41), encoded by acpP [ECW_m1202] and fabH [ECW_m1199].
- Acetyl-CoA + H+ + Malonyl-[acyl-carrier protein] => Acetoacetyl-ACP + CO2 + Coenzyme A in the cytosol. Beta-ketoacyl-ACP synthase (2) (EC 2.3.1.180), encoded by fabH [ECW_m1199].
- H+ + Malonyl-[acyl-carrier protein] => Acetyl-ACP + CO2 in the cytosol. Malonyl-ACP decarboxylase (EC 4.1.1.87), encoded by fabB [ECW_m2512].
- 3-Oxooctadecanoyl-CoA + H+ + Nicotinamide adenine dinucleotide - reduced <=> (S)-3-Hydroxyoctadecanoyl-CoA + Nicotinamide adenine dinucleotide in the cytosol. 3-hydroxyacyl-CoA dehydrogenase (3-oxooctadecanoyl-CoA), peroxisomal (EC 1.1.1.35), encoded by fadB [ECW_m4146] or fadJ [ECW_m2529].
- (S)-3-Hydroxyoctadecanoyl-CoA + Nicotinamide adenine dinucleotide => 3-Oxooctadecanoyl-CoA + H+ + Nicotinamide adenine dinucleotide - reduced in the cytosol. 3-hydroxyacyl-CoA dehydrogenase (3-oxooctadecanoyl-CoA) (EC 1.1.1.35), encoded by tar [ECW_m2062] or fadJ [ECW_m2529].

Genes: fadI, fadA, accA, accD, accB, accC, fadE, acpP, fabH, fadB, fadJ, fabB, fabF, fabD, tar